# Isovitexin 2''-O-arabinoside
KEGG compound C16491

## Properties
- Formula: C26H28O14
- Exact mass: 564.1479
- Mol weight: 564.49

## Reactions
- Isovitexin <=> Isovitexin 2''-O-arabinoside (R08126)

## Classification
- Lipids > PK  Polyketides > PK12 Flavonoids > PK1211 Flavones and Flavonols
- Glycosides > C-glycosides

## Cross-references
- PubChem: 47205787
- KNApSAcK: C00014039
- NIKKAJI: J1.887.405I
